# PUS10
Organism: Homo sapiens
Identifier: Q3MIT2
Protein name: tRNA pseudouridine synthase Pus10

Regulation collected from pathway and interaction resources:
ATM (Serine-protein kinase ATM) acts on PUS10 [SPIKE; PMID 17525332]
ATR (Serine/threonine-protein kinase ATR) acts on PUS10 [SPIKE; PMID 18077418]
AR (Androgen receptor) regulates transcription of PUS10 [HTRIdb; PMID 20610535]
FOXP3 (Forkhead box protein P3) regulates transcription of PUS10 [HTRIdb; PMID 20554955]
Binding partners, no direction known: ABITRAM [HINT, HuRI, IntAct; PMID 33961781, 32296183]

Intercellular roles and location: intracellular